Pathway figure: Targeting cardiomyocyte proliferation as a key approach of promoting heart repair after injury
Paper: Targeting cardiomyocyte proliferation as a key approach of promoting heart repair after injury. Shuainan Li, et al. Mol Biomed. 2021 Dec;2:34. PMC8607366, F2
Candidate Homo sapiens genes, from OCR of the figure and alias matching: MST1, LATS1, LATS2, SAV1, NRG1

Caption: A sketch of the working model and interactions of the Hippo, Notch, and NRG1/ErbB signaling pathways. Specifically, Notch signaling pathway activation by Jagged/Delta binding to Notch followed by two protein hydrolysis releases NICD into the nucleus, and then NICD binds to CSL for targeting gene expression. However, Hippo signaling is activated by cascade phosphorylation of core kinases (MST1/MST2, SAV1, LATS1/LATS2, MOB1), which subsequently phosphorylate YAP and TAZ so that they cannot enter the nucleus to bind to TEAD family members. In addition, there is crosstalk between ErbB signaling and Hippo signaling, as ErbB signaling activates ERK and thus phosphorylates the S352 and S274 sites of YAP to promote transcription of target genes; incidentally, this works by acting on the non-classical Hippo/YAP pathway
